Receptor: NRT1.9
Organism: Arabidopsis thaliana

Ligands in cell-cell communication lists:
AT3G27950: listed by PlantPhoneDB; from STRING
PAP3 (Purple acid phosphatase 3): listed by PlantPhoneDB; from IntAct